Organism: Pseudomonas aeruginosa PAO1
Location: Cytoplasmic Membrane
General function: regulation of ethanol catabolic process, phosphorylation, signal transduction, phosphorelay signal transduction system
Specific function: phosphorelay sensor kinase activity, transferase activity, transferring phosphorus-containing groups, signal transducer activity

## Gene Ontology
Function: phosphorelay sensor kinase activity; transferase activity, transferring phosphorus-containing groups; signal transducer activity
Process: regulation of ethanol catabolic process; phosphorylation; signal transduction; phosphorelay signal transduction system

Protein: ErcS' (ercS', PA1976)